# PKC alpha

Organism: Mus musculus
Source: Phospho.ELM

Substrates and sites (15):
- Gng12 (guanine nucleotide binding protein (G protein), gamma 12): S2 MSSKTASTNSIA; PMID 7493986, 9492299
- Pitpnb (phosphatidylinositol transfer protein, beta): S165 KADEDPALFHSVKTKRGPLGP; S262 KELETMRKKGSVRGTSAADA; PMID 11953429
- Ptpra (protein tyrosine phosphatase receptor type A): S180 KYKQAGSHSNSFRLSNGRTED; S204 QSVPLLARSPSTNRKYPPLPV; PMID 7537734
- Rho (rhodopsin): S334 GKNPLGDDDASATASKTETSQ; S338 LGDDDASATASKTETSQVAPA; PMID 12809555
- Pitpna (phosphatidylinositol transfer protein, alpha): S166 KAEEDPAKFKSVKTGRGPLGP; PMID 10801835
- P45481: S436 CPVCLPLKNASDKRNQQTILG; PMID 11463380
- Vim (vimentin): S7 MSTRSVSSSSYRRMFGG; S9 MSTRSVSSSSYRRMFGGSG; S10 MSTRSVSSSSYRRMFGGSGT; S25 FGGSGTSSRPSSNRSYVTTST; PMID 2500966
- Raf1 (Raf1 proto-oncogene, serine/threonine kinase): S499 LATVKSRWSGSQQVEQPTGSV; PMID 8321321
- Lmna (lamin A): S652 LVTRSYLLGNSSPRSQSSQNC; PMID 8477740
- Tnni3 (troponin I, cardiac 3): S43 EPHAKKKSKISASRKLQLKTL; S45 HAKKKSKISASRKLQLKTLML; T144 YDLRGKFKRPTLRRVRISADA; PMID 7592712
- Nfe2l2 (nuclear factor, erythroid derived 2, like 2): S40 LGVSREVFDFSQRQKDYELEK; PMID 12947090
- Eif4e (eukaryotic translation initiation factor 4E): S209 SHADTATKSGSTTKNRFVV; PMID 8662663
- Kcnj11 (potassium inwardly rectifying channel, subfamily J, member 11): T180 KTAQAHRRAETLIFSKHAVIT; PMID 10908656
- Stk11 (serine/threonine kinase 11): S431 VCSSNKIRRLSACKQQ; PMID 16407220
- Ahr (aryl-hydrocarbon receptor): S35 IPAEGIKSNPSKRHRDRLNTE; PMID 15063792
